# 13,16,19-Docosatrienoic acid
KEGG compound C16534
Also called: (13E,16E,19E)-Docosa-13,16,19-trienoic acid

## Properties
- Formula: C22H38O2
- Exact mass: 334.2872
- Mol weight: 334.54

## Classification
- Lipids > FA  Fatty acyls > FA01 Fatty Acids and Conjugates > FA0103 Unsaturated fatty acids > Polyunsaturated fatty acids
- Lipids > FA  Fatty acyls > FA04 Docosanoids > FA0400 Other Docosanoids

## Cross-references
- PubChem: 51090863
- LIPIDMAPS: LMFA01030407
- NIKKAJI: J367.012K
